Relations of Homo sapiens STARD13 in Comparative Toxicogenomics Database, through Pathway Commons
Pathway Commons computed the links between genes from records about chemicals. Many just mean that two genes share a chemical or a treatment in the cited papers.

STARD13 is affected by (-)-epigallocatechin 3-gallate [PMID 22079256]; 17beta-estradiol [PMID 19619570]; 17beta-hydroxy-5alpha-androstan-3-one [PMID 29581250]; 2,3,7,8-tetrachlorodibenzodioxine [PMID 19619570, 20106945, 21296121, 21632981, 33387578, 33956508]; 3-methylcholanthrene [PMID 20348232]; 4,4'-sulfonyldiphenol [PMID 31601247]; Aflatoxin B2 alpha [PMID 30157460]; CGP 52608 [PMID 28238834]; FR900359 [PMID 37730182]; N(alpha)-methyl-L-tryptophan [PMID 31054353]; S-(1,2-dichlorovinyl)-L-cysteine [PMID 35811015]; aflatoxin B1 [PMID 27153756, 30157460]; arsenite(3-) [PMID 23974009]; benzo[a]pyrene [PMID 22316170, 27901495, 30157460]; benzo[e]pyrene [PMID 30157460]; bisphenol A [PMID 25181051, 28196854, 29275510, 31601247, 34947998]; butanal [PMID 26079696]; cadmium atom [PMID 35301059]; caffeine [PMID 35688186]; carbamazepine [PMID 25979313]; chromium(6+) [PMID 30690063]; cisplatin [PMID 27392435, 27594783]; copper(II) sulfate [PMID 19549813]; crocidolite asbestos [PMID 18687144, 29523930]; cyclosporin A [PMID 25562108, 27989131].
STARD13 is affected by disodium selenite [PMID 18175754]; doxorubicin [PMID 29803840]; formaldehyde [PMID 23416264]; fulvestrant [PMID 31601247]; gold molecular entity [PMID 34973136]; hydrogen peroxide [PMID 20044591]; leflunomide [PMID 28988120, 29427785]; lipopolysaccharide [PMID 35811015]; methapyrilene [PMID 30157460]; methyl methanesulfonate [PMID 23649840]; paracetamol [PMID 25704631, 32479839]; potassium chromate [PMID 22079256, 22714537]; quercetin [PMID 21632981]; silicon dioxide [PMID 25351596]; sunitinib [PMID 31533062]; titanium dioxide [PMID 34973136]; trichostatin A [PMID 24935251]; triclosan [PMID 30510588]; tris(2-butoxyethyl) phosphate [PMID 29024780]; valproic acid [PMID 21427059, 24896083, 24935251, 25979313]; zoledronic acid [PMID 24714768].
STARD13 is in a complex with AHR; RORA.